Reaction: H(+) (MNXM1) + loganate (MNXM2252) = 10-Deoxygeniposidic acid (MNXM6046) + H2O (WATER)
Mass and charge balanced.

The same reaction in each source database:
- ModelSEED: Loganate = H2O + 10-Deoxygeniposidic acid

Names: R05898

Source identifiers: ModelSEED rxn04127, ModelSEED rxn06994
MetaNetX MNXR149414
